Natural Metabolites as Modulators of Sensing and Signaling Mechanisms: Unlocking Anti-Ovarian Cancer Potential
Natural Metabolites as Modulators of Sensing and Signaling Mechanisms: Unlocking Anti-Ovarian Cancer Potential. Megha Verma, et al. Biomedicines. 2025 Aug;13(8). PMC12383476, F8

Mechanism of action of resveratrol in cancer management through modulating cell signaling pathways

Text mining of the figure suggests these Homo sapiens genes: ULK2, ULK1, IRS1
